Pathway figure: Hyperglycemia associated metabolic reprogramming in cancer cells and potential targets
Paper: Hyperglycemia Associated Metabolic and Molecular Alterations in Cancer Risk, Progression, Treatment, and Mortality. Pranay Ramteke, et al. Cancers (Basel). 2019 Sep;11(9):1402. PMC6770430, F2
Text mining of the figure suggests these Homo sapiens genes: GPI, TIGAR, TG, GAPDH, PKM

Caption: Hyperglycemia associated metabolic reprogramming in cancer cells and potential targets. Pathways altered due to hyperglycemia leading to proliferation are indicated by green arrows. Inhibitors of various molecules are indicated in red. The inhibitors presented here and the corresponding clinical or research studies are mentioned in with their respective targets. STF31: 4-[[[[4-(1,1-Dimethylethyl)phenyl]sulfonyl]amino]methyl]-N-3-pyridinyl-benzamide; CYTO B: Cytochlasin B; GPNA: L-γ-Glutamyl-p-nitroanilide; FBP: Fructose-1,6-bisphosphate; GLUT: Glucose transporter; MCT: Monocarboxylate transporter; PPP: Pentose Phosphate Pathway; G6P: Glucose-6-phosphate; F6P: Fructose-6-phosphate; F1,6BP: Fructose-1,6-bisphosphate; 3PGAL: Glyceraldehyde-3 phosphate; 13BPG: 1,3 Bisphosphoglyceric acid; 3PG: 3-phosphoglycerate; 2PG:2-phosphoglycerate; PEP: Phosphoenol pyruvate; HK: Hexokinase; GPI: Glucose-6 phosphate isomerase; PFK: Phosphofruktokinase-1; ALDO: Aldohexose; DHAP: Dihydroxyacetone phosphate; GAPDH: Glyceraldehyde 3-phosphate dehydrogenase; PGK: Phosphoglycerate kinase; PGAM: Phosphoglycerate mutase-1; ENO: Enolase; PKM: Pyruvate kinase M1/M2; TG: Triglyceride; 3BRPA: 3 Bromopyruvic Acid; 2DG: 2-deoxyglucose; LND: Lonidamine; 3PO: (2E)-3-(3-Pyridinyl)-1-(4-pyridinyl)-2-propen-1-one; TIGAR: TP53-inducible glycolysis and apoptosis regulator; ATP: Adenosine triphosphate; IAA: 1-O-Indol-3-ylacetyl-beta-D-glucose; DCA: Dichloroacetic acid; PDK: Pyruvate Dehydrogenase kinase; LDH: Lactate Dehydrogenase; OXPHOS: Oxidative phosphorylation.
